(R)-pantothenate biosynthesis in Renibacterium salmoninarum (strain ATCC 33209 / DSM 20767 / JCM 11484 / NBRC 15589 / NCIMB 2235)

Class: Cofactor biosynthesis

Sub-pathway: beta-alanine from L-aspartate
Step 1 of 1: Aspartate 1-decarboxylase, gene panD (RSal33209_2226), UniProt A9WT19, EC 4.1.1.11
  L-aspartate + H(+) = beta-alanine + CO2 [RHEA:19497]
  Cofactors: pyruvate
  Location: Cytoplasm
  Function: Catalyzes the pyruvoyl-dependent decarboxylation of aspartate to produce beta-alanine.
  Evidence for the pathway: by sequence model
